Curated chemical-gene interactions, Comparative Toxicogenomics Database
Organism: Homo sapiens

Interactions in context:
- the compound inhibits the reaction [Platelet Activating Factor results in increased secretion of CCL2 protein] (PMID 15149885)
- the compound inhibits the reaction [Platelet Activating Factor results in increased secretion of CXCL8 protein] (PMID 15149885)
- the compound inhibits the reaction [N-Formylmethionine Leucyl-Phenylalanine results in increased expression of ITGAM protein] (PMID 11116075)
- the compound inhibits the reaction [Platelet Activating Factor results in increased expression of ITGAM protein] (PMID 11116075)
- the compound inhibits the reaction [N-Formylmethionine Leucyl-Phenylalanine results in increased expression of SELP protein] (PMID 11116075)
- the compound inhibits the reaction [Platelet Activating Factor results in increased expression of SELP protein] (PMID 11116075)

Compound: Foropafant (MeSH C071317)
